Left side:
- citral: CHEBI:23316; formula C10H16O, charge 0; SMILES CC(C)=CCCC(C)=CC=O
- O2 [dioxygen]: CHEBI:15379; formula O2, charge 0; SMILES O=O
- H2O [water]: CHEBI:15377; formula H2O, charge 0; SMILES O
Right side:
- 3,7-dimethylocta-2,6-dienoate [3,7-dimethylocta-2,6-dienoate(1−)]: CHEBI:142930; formula C10H15O2, charge -1; SMILES CC(C)=CCCC(C)=CC(=O)[O-]
- H2O2 [hydrogen peroxide]: CHEBI:16240; formula H2O2, charge 0; SMILES OO
- H(+) [hydron]: CHEBI:15378; formula H, charge 1; SMILES [H+]
Reaction SMILES (left to right): CC(C)=CCCC(C)=CC=O.O=O.[H]O[H]>>CC(C)=CCCC(C)=CC(=O)[O-].[H]OO[H].[H+]
Status: approved, chemically balanced.

Enzymes curated in Swiss-Prot (1 proteins, 1 organisms):
- Arabidopsis thaliana (Mouse-ear cress): AAO4, Aldehyde oxidase 4 (Q7G191; experimental; PMID:28188272)

Literature: PMID:28188272

These participants make up RHEA:58980: citral + O2 + H2O = 3,7-dimethylocta-2,6-dienoate + H2O2 + H(+)
Gene Ontology function: GO:0004031 aldehyde oxidase activity
Specific form of: an aldehyde + O2 + H2O = a carboxylate + H2O2 + H(+) (RHEA:16829)
